# RARG
Type: protein
Organism: Homo sapiens
Identifier: P13631
Protein name: Retinoic acid receptor gamma

Targets:
RARG up-regulates RXRA by binding. PMID 1310351
RARG up-regulates RXRB by binding. PMID 1310351
RARG up-regulates THR (protein family) by binding. PMID 15650024
RARG up-regulates the activity of THR (protein family) by binding. PMID 15650024
RARG up-regulates THRA by binding. PMID 15650024